ALDH3B1: innate immunity interactions
Curated in InnateDB. Organism: Homo sapiens.

- ALDH3B1 interacts with KRT31 (physical association). two hybrid, PMID 25416956
- ALDH3B1 interacts with KRT40 (physical association). two hybrid, PMID 25416956
- ALDH3B1 interacts with KRTAP10-3 (physical association). two hybrid, PMID 25416956
- ALDH3B1 interacts with KRTAP10-5 (physical association). two hybrid, PMID 25416956
- ALDH3B1 interacts with KRTAP10-7 (physical association). two hybrid, PMID 25416956
- ALDH3B1 interacts with KRTAP10-8 (physical association). two hybrid, PMID 25416956
- ALDH3B1 interacts with KRTAP10-9 (physical association). two hybrid, PMID 25416956
- ALDH3B1 interacts with KRTAP4-2 (physical association). two hybrid, PMID 25416956
- ALDH3B1 interacts with NOTCH2NL (physical association). two hybrid, PMID 25416956